3-ammoniopropanal (Homo sapiens): relations recorded in HumanCyc
Pathway Commons derived these pairs by rule from the database's reactions. Any PMIDs belong to those reactions, and may not test the pair.

3-ammoniopropanal is produced from 3,3,3-tetraminium(4+); N(1)-acetylsperminium(3+).